3-hydroxy-3-(4-hydroxyphenyl)propanoyl-CoA (cpd40363) in ModelSEED biochemistry

formula C30H40N7O19P3S, charge -4; SMILES CC(C)(COP(=O)([O-])OP(=O)([O-])OC[C@H]1O[C@@H](n2cnc3c(N)ncnc32)[C@H](O)[C@@H]1OP(=O)([O-])[O-])[C@@H](O)C(=O)NCCC(=O)NCCSC(=O)CC(O)c1ccc(O)cc1; InChIKey VDDFXUMTXCQMFM-NVQRUNIKSA-J

Synonyms: 3-hydroxy-3-(4-hydroxyphenyl)propanoyl-CoA(4-); 3-hydroxy-3-(4-hydroxyphenyl)propanoyl-coenzyme A(4-); 3-hydroxy-3-(4-hydroxyphenyl)propionyl-coenzyme A(4-)

ChEBI 73500

Formed in:
- H2O + 4-Coumaroyl-CoA <=> 3-hydroxy-3-(4-hydroxyphenyl)propanoyl-CoA (rxn51291)
Consumed in:
- 3-hydroxy-3-(4-hydroxyphenyl)propanoyl-CoA <=> Acetyl-CoA + p-Hydroxybenzaldehyde (rxn51292)